Integrated roles of CAFs in HNSCC lymphatic metastasis
Unraveling the impact of cancer-associated fibroblasts on lymphatic metastasis of head and neck squamous cell carcinoma. Zunxuan Xie, et al. Cell Oncol (Dordr). 2026 Feb;49(1). PMC12748323, F1

Integrated roles of CAFs in HNSCC lymphatic metastasis. CAFs, cancer-associated fibroblasts; LN-PMN, pre-metastatic niche of lymph nodes; ENE, extranodal extension. HGF, hepatocyte growth factor; VEGFA, vascular endothelial growth factor A; VEGFC, vascular endothelial growth factor C; VEGFD, vascular endothelial growth factor D; HGFR, hepatocyte growth factor receptor; VEGFR3, vascular endothelial growth factor receptor 3; PI3K, phosphoinositide 3-kinase; AKT, protein kinase B; TGFβ, transforming growth factor beta; SMAD, SMAD family proteins; PD-L1, programmed death-ligand 1; ACTA2, alpha-smooth muscle actin; MYL, myosin light chain; MYH, myosin heavy chain; TAGLN, transgelin; COL1A1, collagen type I alpha 1 chain; FN, fibronectin; IL, interleukin; CXCL, C-X-C motif chemokine ligand; NOTCH, Notch signaling pathway; NNMT, nicotinamide N-methyltransferase; EV, extracellular vesicle; LOX, lysyl oxidase; MMP, matrix metalloproteinase; OXPHOS, oxidative phosphorylation; S100A, S100 calcium-binding protein A family; TIMP, tissue inhibitor of metalloproteinase; MT1-MMP, membrane type 1 matrix metalloproteinase

Candidate Homo sapiens genes, from OCR of the figure and alias matching: HGF, VEGFC, SMAD2, TAGLN, ACTA2, NNMT, VEGFA, CD74, LOX
